Spherical carbonaceous adsorbent
KEGG drug D08750
Also called: Kremezin; Merckmezin (TN)

Efficacy:
  Antidote

Classification:
  Therapeutic category of drugs in Japan > 3  Agents affecting metabolism > 39  Other agents affecting metabolism > 392  Antidotes > 3929  Others
  Animal drugs in Japan > 96  Agents affecting metabolism > 967  Agents for liver disease and antidotes > 9679  Other agents for liver disease and antidotes

Comment:
  Therapeutic category: 3929
  Product: D08750<JP>

Cross-references:
  PubChem: 96025433
